Nonhomologous End-joining (NHEJ)
Signed pathway graph from Reactome. Organism: Homo sapiens.

ATP activates or gives rise to (+) ADP; UniProt:P78527 PRKDC
Ku70:Ku80 heterodimer activates or gives rise to (+) Ku:DNA double-strand break ends
DNA-PK:XRCC4:DNA ligase IV:DNA  complex associated with ligatable DNA ends is a complex of XRCC4:DNA ligase IV complex, DNA-PK:DNA synaptic complex with ligatable ends
LIG4 is released or formed from DNA-PK:XRCC4:DNA ligase IV:DNA  complex associated with ligatable DNA ends
XRCC4 is released or formed from LIG4, DNA-PK:XRCC4:DNA ligase IV:DNA  complex associated with ligatable DNA ends
XRCC5 is released or formed from DNA-PK:XRCC4:DNA ligase IV:DNA  complex associated with ligatable DNA ends
XRCC6 is released or formed from DNA-PK:XRCC4:DNA ligase IV:DNA  complex associated with ligatable DNA ends
UniProt:P78527 PRKDC is released or formed from DNA-PK:XRCC4:DNA ligase IV:DNA  complex associated with ligatable DNA ends
UniProt:P78527 PRKDC activates or gives rise to (+) ADP; UniProt:P78527 PRKDC
DNA-PK holoenzyme is a complex of UniProt:P78527 PRKDC, Ku:DNA double-strand break ends
DNA-PK synaptic complex is a complex of DNA-PK holoenzyme

Genes (5): LIG4, PRKDC, XRCC4, XRCC5, XRCC6